Pathway figure: Polarization of M2 macrophages requires Lamtor1 that integrates cytokine and amino-acid signals
Paper: Polarization of M2 macrophages requires Lamtor1 that integrates cytokine and amino-acid signals. Tetsuya Kimura, et al. Nat Commun. 2016;7:13130. PMC5064021, F9
Possible Homo sapiens genes, matched automatically to the figure's text: IL4R, STAT6, LAMTOR1, IRF4, ARG1, IL10

Caption: In addition to previously identified JAK−STAT6 pathway, IRF4 and PPARγ, we demonstrated the essential role of a metabolic signaling axis consisting of the amino-acid sensing pathway (Lamtor1, v-ATPase and mTORC1) and downstream LXR in polarization of M2 macrophages.
